iCN718: DGLU transport
Organism: Acinetobacter baumannii AYE
1 reaction.

reaction | equation | compartment | EC | gene rule | PMID
D glutamate transport in via proton symport | D-Glutamate [extracellular space] + H+ [extracellular space] → D-Glutamate [cytosol] + H+ [cytosol] | several | - | - | -